Mechanisms contributing to regulation of tumor clearance by effector cells
The Role of the Immune System in Cutaneous Squamous Cell Carcinoma. Matthew J. Bottomley, et al. Int J Mol Sci. 2019 Apr;20(8):2009. PMC6515307, F1

Mechanisms contributing to regulation of tumor clearance by effector cells. APC, antigen presenting cell. In this context, an APC may be a macrophage, dendritic cell (or Langerhans cell) or B cell. Regulatory cells may represent various populations, including Treg, B cell regulatory populations, and myeloid-derived suppressor cells (MDSCs). Effector cell relates predominantly to CD8+ T cells, but may also include natural killer (NK), natural killer T (NKT), gamma-delta T, and cytotoxic CD4+ T cells. The above mechanisms contribute to effector, particularly CD8+, cell dysfunction and lead to a failure of tumor clearance. Those mechanisms highlighted in blue represent mechanisms of immune escape for the tumor. Examples of relevant mediators for each pathway are provided in brackets. Solid arrows represent mechanisms directed against specific cells through cell contact, whilst dashed arrows represent nonspecific mechanisms through remodeling of the tumor microenvironment (TME).

Candidate Homo sapiens genes, from OCR of the figure and alias matching: IL10, CD86, CD80, CTLA4, APC, IL2
Candidate Mus musculus genes, from OCR of the figure and alias matching: Il10, Cd86, Cd80, Ctla4, Apc, Fasl, Il2
